LIPT2: pathway-derived functional interactions
Reactome functional interaction network. Organism: Homo sapiens.

- LIPT2 acts on [catalysis] GCSH, NDUFAB1.